Caption: Proposed model of hypoxia-induced changes to purinergic signalling. Our findings are in red, while those of other studies examining the impact of hypoxia on platelet signalling are in blue. Our data suggest that hypoxia up-regulates the basal level of vasodilator-stimulated phosphoprotein (VASP) phosphorylation, a key determinant of platelet aggregation downstream of the P2Y 12 receptor. Other work demonstrating increased nitric oxide (NO) levels at altitude provides a possible mechanism for this finding. Phosphorylated-VASP (VASP-P) inhibits the expression of active α IIb β 3 expression, which links to Kiouptsi et al's finding that hypoxic platelets have lower expression of active α IIb β 3 in response to adenosine diphosphate (ADP). Increased P2Y 1pathway activity would be consistent with Tyagi et al's finding that calpains are up-regulated by hypoxia. Since we found no change in overall sensitivity to ADP, it may be that the changes produced by hypoxia in these two pathways counteract one another. AC, adenylate cyclase; ADP, adenosine diphosphate; cAMP, cyclic adenosine monophosphate; cGMP, cyclic guanine monophosphate; GC, guanylate cyclase; PI3K, phosphoinositide 3-kinase.
Paper: Hypoxia Modulates Platelet Purinergic Signalling Pathways. Gordon G. Paterson, et al. Thromb Haemost. 2020 Feb;120(2):253-261. PMC7286126, F6
Pathway figure: Proposed model of hypoxia-induced changes to purinergic signalling
